# Umibecestat (USAN/INN)
KEGG drug D11690

Properties:
  Formula: C19H15ClF7N5O2
  Exact mass: 513.0803
  Mol weight: 513.79

Efficacy:
  Dementia therapeutic agent, beta-Secretase inhibitor

Targets:
  BACE1

Pathways of the targets:
  Alzheimer disease (hsa05010)

Classification:
  Target-based classification of drugs > Peptidases and inhibitors > Aspartic peptidases > Pepsin family > BACE1

Comment:
  Treatment of Alzheimer's disease

Cross-references:
  CAS: 1387560-01-1
  PubChem: 405226556
  PDB-CCD: BUH[PDBj]
